EC 2.1.1.351: nocamycin O-methyltransferase (BRENDA)
Reaction: S-adenosyl-L-methionine + nocamycin E = S-adenosyl-L-homocysteine + nocamycin I
Class: Transferases > Transferring one-carbon groups > Methyltransferases
Synonyms: ncmP

Protein in Saccharothrix syringae: ncmP (A0A1X9WEP1) [Mo 2017]
Natural substrates and products in Saccharothrix syringae: S-adenosyl-L-methionine + nocamycin E -> S-adenosyl-L-homocysteine + nocamycin I (the enzyme is involved in the biosynthesis of nocamycin I and nocamycin II, which both show antimicrobial activity. Compared to nocamycin I, nocamycin E shows inferior antibacterial activity, indicating the methyl group is essential to antibacterial activity) [Mo 2017]
Substrates and products in Saccharothrix syringae: S-adenosyl-L-methionine + nocamycin E -> S-adenosyl-L-homocysteine + nocamycin I (nocamycin E i.e. (2R,3S,3aS,5R,6R,7S,9aS)-5-[(2R,3E,5E)-7-hydroxy-4-methyl-7-(2,4-dioxopyrroliden-3-ylidene)hepta-3,5-dien-2-yl]-2,6,9a-trimethyl-8-oxooctahydro-3a,7-epoxyfuro[3,2-b]oxocine-3-carboxylate. Nocamycin I i.e. methyl (2R,3S,3aS,5R,6R,7S,9aS)-5-[(2R,3E,5E)-7-hydroxy-4-methyl-7-(2,4-dioxopyrroliden-3-ylidene)hepta-3,5-dien-2-yl]-2,6,9a-trimethyl-8-oxooctahydro-3a,7-epoxyfuro[3,2-b]oxocine-3-carboxylate) [Mo 2017]
Function in Saccharothrix syringae: metabolism (the enzyme is involved in the biosynthesis of nocamycin I and nocamycin II) [Mo 2017]
Cloning in Saccharothrix syringae: heterologously expressed in Escherichia coli BL21 (DE3) [Mo 2017]
Names used in Saccharothrix syringae: ncmP [Mo 2017]

References:
[Mo 2017] Mo, X.; Gui, C.; Wang, Q. Elucidation of a carboxylate O-methyltransferase NcmP in nocamycin biosynthetic pathway (2017), Bioorg. Med. Chem. Lett., 27, 4431-4435 .